Relations of Homo sapiens ACER1 in Comparative Toxicogenomics Database, through Pathway Commons

ACER1 is affected by Arsenic [PMID 32525701]; Lactic Acid [PMID 30851411]; aflatoxin B1 [PMID 30157460]; benzo[a]pyrene [PMID 27901495, 30157460]; benzo[e]pyrene [PMID 30157460]; methapyrilene [PMID 30157460]; nickel atom [PMID 24768652].